2-Hydroxy-3-keto-5-methylthiopentenyl-1-phosphate (cpd11296) in ModelSEED biochemistry

formula C6H9O6PS, charge -2, mass 240.0; SMILES CSCCC(=O)/C(O)=C/OP(=O)([O-])[O-]; InChIKey YIEMFVNCENFBSD-XQRVVYSFSA-L

Synonyms: 1-phosphoryloxyl-2-hydroxy-3-keto-5-methylthiopentene; 2-Hydroxy-5-(methylthio)-3-oxopent-1-enyl phosphate; 2-hydroxy-3-keto-5-methylthio-1-phosphopentene; 2-hydroxy-5-(methylsulfanyl)-3-oxopent-1-enyl 1-phosphate; 2-hydroxy-5-(methylthio)-3-oxopent-1-en-1-yl 1-phosphate; 2-hydroxy-5-(methylthio)-3-oxopent-1-enyl 1-phosphate; 2-hydroxy-5-(methylthio)-3-oxopent-1-enyl phosphate

KEGG C15651; MetaCyc 2-HYDROXY-3-KETO-5-METHYLTHIO-1-PHOSPHOP; BiGG 2h3k5m

Formed in:
- 2,3-diketo5-methylthio-1-phosphopentane <=> 2-Hydroxy-3-keto-5-methylthiopentenyl-1-phosphate (rxn05105, EC 3.1.3.77, 5.3.2.5)
- 2-Hydroxy-3-keto-5-methylthiopentenyl-1-phosphate [inside] <=> 2-Hydroxy-3-keto-5-methylthiopentenyl-1-phosphate [outside] (rxn33236)
- CPD-84 <=> 2 H+ + 2-Hydroxy-3-keto-5-methylthiopentenyl-1-phosphate (rxn39097)
Consumed in:
- H2O + 2-Hydroxy-3-keto-5-methylthiopentenyl-1-phosphate => Phosphate + 1,2-dihydroxy-3-keto-5-methylthiopentene (rxn05106, EC 3.1.3.77, 3.1.3.87)